Olfr1282 (MGI:MGI:3031116)
GO-CAM causal activity model. Organism: Mus musculus.

Annotated activities:
- Or4k38 acts causally upstream of or within G protein-coupled receptor signaling pathway [PMID 14611657]
- Or4k38 acts causally upstream of or within sensory perception of smell [PMID 14611657]
- Or4k38 has olfactory receptor activity [PMID 14611657]
Other statements:
- Or4k38 (located in membrane) [PMID 14611657]